KLHL11 (Homo sapiens): relations recorded in Comparative Toxicogenomics Database
Pathway Commons computed the links between genes from records about chemicals. Many just mean that two genes share a chemical or a treatment in the cited papers.

KLHL11 is affected by 17beta-estradiol [PMID 23019147, 31614463]; CGP 52608 [PMID 28238834]; N(alpha)-methyl-L-tryptophan [PMID 31054353]; butanal [PMID 26079696]; copper(II) sulfate [PMID 19549813]; cyclosporin A [PMID 25562108]; iron dichloride [PMID 35984750]; methylparaben [PMID 31745603]; potassium chromate [PMID 22714537]; resorcinol [PMID 22623647]; sunitinib [PMID 31533062]; testosterone undecanoate [PMID 19074003]; urethane [PMID 28818685]; valproic acid [PMID 29154799].
KLHL11 is in a complex with RORA.